MNXR164937: reaction in the MetaNetX namespace

Reaction: formaldehyde + CO2 + succinate + N(omega)-methyl-L-arginine residue = 2-oxoglutarate + H(+) + N(omega),N'(omega)-dimethyl-L-argininyl residue + O2
Mass and charge balanced.
Compounds:
- formaldehyde (MNXM1364673; chebi:16842), CH2O, charge 0, SMILES [H]C([H])=O
- CO2 (MNXM13; chebi:16526), CO2, charge 0, SMILES O=C=O
- succinate (MNXM25; chebi:30031), C4H4O4, charge -2, SMILES O=C([O-])CCC(=O)[O-]
- N(omega)-methyl-L-arginine residue (MNXM727827; chebi:65280), C7H15N4O*2, charge 1, SMILES [*]N[C@@H](CCCNC(=[NH2+])NC)C([*])=O
- 2-oxoglutarate (MNXM1368744; chebi:16810), C5H4O5, charge -2, SMILES O=C([O-])CCC(=O)C(=O)[O-]
- H(+) (MNXM1; mnx:PROTON), H, charge 1, SMILES [H+]
- N(omega),N'(omega)-dimethyl-L-argininyl residue (MNXM63044; chebi:61916), C8H16N4O*2, charge 0, SMILES [*]N[C@@H](CCCN/C(=N\C)NC)C([*])=O
- O2 (MNXM735438; chebi:15379), O2, charge 0, SMILES O=O

The same reaction in each source database:
- MetaCyc RXN-20591: a [protein]-Nomega,N'omega-dimethyl-L-arginine + dioxygen + 2-oxoglutarate => a [protein]-Nomega-methyl-L-arginine + succinate + CO2 + formaldehyde
